Pathway: L-arginine biosynthesis
Organism: Methanococcus aeolicus (strain ATCC BAA-1280 / DSM 17508 / OCM 812 / Nankai-3)

Class: Amino-acid biosynthesis

Sub-pathway: L-arginine from L-ornithine and carbamoyl phosphate
Step 1 of 3: Ornithine carbamoyltransferase, gene argF (Maeo_0354), UniProt A6UTW9, EC 2.1.3.3
  carbamoyl phosphate + L-ornithine = L-citrulline + phosphate + H(+) [RHEA:19513]
  Location: Cytoplasm
  Function: Reversibly catalyzes the transfer of the carbamoyl group from carbamoyl phosphate (CP) to the N(epsilon) atom of ornithine (ORN) to produce L-citrulline.
  Evidence for the pathway: by sequence model
Step 3 of 3: Argininosuccinate lyase, gene argH (Maeo_1168), UniProt A6UW73, EC 4.3.2.1
  2-(N(omega)-L-arginino)succinate = fumarate + L-arginine [RHEA:24020]
  Location: Cytoplasm
  Evidence for the pathway: by sequence model

Sub-pathway: N(2)-acetyl-L-ornithine from L-glutamate
Step 2 of 4: Acetylglutamate kinase, gene argB (Maeo_0127), UniProt A6UT97, EC 2.7.2.8
  N-acetyl-L-glutamate + ATP = N-acetyl-L-glutamyl 5-phosphate + ADP [RHEA:14629]
  Location: Cytoplasm
  Evidence for the pathway: by sequence model
Step 3 of 4: N-acetyl-gamma-glutamyl-phosphate reductase, gene argC (Maeo_1314), UniProt A6UWL8, EC 1.2.1.38
  N-acetyl-L-glutamate 5-semialdehyde + phosphate + NADP(+) = N-acetyl-L-glutamyl 5-phosphate + NADPH + H(+) [RHEA:21588]
  Location: Cytoplasm
  Evidence for the pathway: by sequence model
